S1PR4 (sphingosine-1-phosphate receptor 4)
Signalling relations curated in SPIKE. Organism: Homo sapiens.

- Member of: Rhodopsin-alpha (family)
- Upstream: CREB1 activates (+) S1PR4 by transcription regulation [Sherman 2010, PMID 20864035]
- Interacts with: GNA13 (IP) [PMID 16189514]; GNA12 (IP) [PMID 16189514]